Pathway figure: The proposed mechanism by which IAld ameliorates intestinal barrier dysfunction
Paper: Gut microbiota-derived tryptophan metabolite indole-3-carboxaldehyde enhances intestinal barrier function via aryl hydrocarbon receptor/AMP-activated protein kinase signaling activation. Donglin Shi, et al. Anim Biosci. 2026 Jan;39(1). PMC12754468, F6

Caption: Schematic illustration of the proposed mechanism by which IAld ameliorates intestinal barrier dysfunction. IAld activates the AhR/AMPK signaling pathway, which in turn maintains mitochondrial homeostasis in intestinal epithelial cells and alleviates intestinal barrier dysfunction in colitis mice. This schematic diagram was created with BioGDP.com. IAld, indole-3-carboxaldehyde; TNF-α, tumor necrosis factor-alpha; AMPK, AMP-activated protein kinase; AhR, aryl hydrocarbon receptor
